asperaculane G (cpd39023) in ModelSEED biochemistry

formula C15H21O4, charge -1; SMILES CC1=CC[C@@H]2/C(=C(\C)C(=O)[O-])C[C@@H](O)[C@@]2(C)[C@@H](O)C1; InChIKey SFKVYZKKPMSRCR-JBOWGTNDSA-M

Synonyms: (2E)-2-[(3R,3aR,4S,8aR)-3,4-dihydroxy-3a,6-dimethyl-3,3a,4,5,8,8a-hexahydroazulen-1(2H)-ylidene]propanoate

ChEBI 155911

Formed in:
- O2 + asperaculane E + reduced [NADPH--hemoprotein reductase] <=> H2O + H+ + asperaculane G + oxidized [NADPH--hemoprotein reductase] (rxn55785)
Consumed in:
- O2 + asperaculane G + reduced [NADPH--hemoprotein reductase] <=> 2 H2O + CO2 + aculene D + oxidized [NADPH--hemoprotein reductase] (rxn55786)